# 5-(6-Hydroxypyridin-3-yl)-1-methyl-3,4-dihydro-2H-pyrrol-1-ium + H2O <=> 6-Hydroxypseudooxynicotine
KEGG reaction R13643

Equation:
5-(6-Hydroxypyridin-3-yl)-1-methyl-3,4-dihydro-2H-pyrrol-1-ium + H2O <=> 6-Hydroxypseudooxynicotine

Substrate-product pairs:
6-Hydroxypseudooxynicotine / 5-(6-Hydroxypyridin-3-yl)-1-methyl-3,4-dihydro-2H-pyrrol-1-ium (RC03607)

Pathways:
Nicotinate and nicotinamide metabolism (map00760)
Metabolic pathways (map01100)
Microbial metabolism in diverse environments (map01120)

Modules:
Nicotine degradation, pyridine pathway, nicotine => 2,6-dihydroxypyridine/succinate semialdehyde (M00810)

Enzymes:
(S)-6-hydroxynicotine oxidase (EC 1.5.3.5)
(R)-6-hydroxynicotine oxidase (EC 1.5.3.6)

Comment:
spontaneous
the second step of two-step reaction (see R03202, R13642+R13643 / R07170, R13644+R13643)
